# Glycolysis I (PW002386)

Organism: Saccharomyces cerevisiae S288C
Source: YMDB

## Reactions of these enzymes among the pathway's metabolites
1. D-Glucose + Adenosine triphosphate => Glucose 6-phosphate + ADP; enzyme: Putative glucokinase-2 (EMI2)
2. Alpha-D-Glucose + Adenosine triphosphate => Glucose 6-phosphate + ADP; enzyme: Putative glucokinase-2 (EMI2)
3. D-Glucose + Adenosine triphosphate => Glucose 6-phosphate + Adenosine diphosphate; enzyme: Putative glucokinase-2 (EMI2)
4. Dihydroxyacetone phosphate <=> D-Glyceraldehyde 3-phosphate; enzyme: Triosephosphate isomerase (TPI1)
5. D-Glyceraldehyde 3-phosphate + NAD + Phosphoric acid <=> Glyceric acid 1,3-biphosphate + NADH; enzyme: Glyceraldehyde-3-phosphate dehydrogenase 1 (TDH1)
6. Glyceric acid 1,3-biphosphate <=> 2,3-bisphospho-D-glyceric acid; enzyme: Phosphoglycerate mutase 2 (GPM2)
7. 2,3-bisphospho-D-glyceric acid + water <=> 3-Phosphoglyceric acid + phosphate; enzyme: Probable phosphoglycerate mutase YOR283W (Q12040), Phosphoglycerate mutase 2 (GPM2)
8. 3-Phosphoglyceric acid <=> 2-phospho-D-glyceric acid; enzyme: Phosphoglycerate mutase 2 (GPM2)
9. Alpha-D-Glucose <=> Beta-D-Glucose; enzyme: Uncharacterized isomerase YNR071C (P53757)
10. Adenosine triphosphate + Beta-D-Glucose => ADP + Beta-D-Glucose 6-phosphate; enzyme: Putative glucokinase-2 (EMI2)
11. Beta-D-Glucose 6-phosphate <=> Fructose 6-phosphate; enzyme: Glucose-6-phosphate isomerase (PGI1)
12. Fructose 6-phosphate + Adenosine triphosphate => Fructose 1,6-bisphosphate + ADP; enzyme: 6-phosphofructokinase subunit alpha (PFK1)
13. Fructose 6-phosphate + Adenosine triphosphate => Fructose 1,6-bisphosphate + Adenosine diphosphate; enzyme: 6-phosphofructokinase subunit alpha (PFK1)
14. Fructose 6-phosphate => Beta-D-Glucose 6-phosphate; enzyme: Glucose-6-phosphate isomerase (PGI1)
15. Fructose 6-phosphate <=> Glucose 6-phosphate; enzyme: Glucose-6-phosphate isomerase (PGI1)
16. Adenosine triphosphate + Pyruvic acid <=> ADP + Phosphoenolpyruvic acid; enzyme: Pyruvate kinase 1 (PYK1)
17. Phosphoenolpyruvic acid + hydron + ADP => Pyruvic acid + Adenosine triphosphate; enzyme: Pyruvate kinase 1 (PYK1)
18. Adenosine triphosphate + Pyruvic acid <=> Adenosine diphosphate + Phosphoenolpyruvic acid; enzyme: Pyruvate kinase 1 (PYK1)

## Proteins
6-phosphofructokinase subunit alpha (PFK1, YGR240C, P16861); Glucose-6-phosphate isomerase (PGI1, YBR196C, P12709); Pyruvate kinase 1 (PYK1, YAL038W, P00549); Putative glucokinase-2 (EMI2, YDR516C, Q04409); Glyceraldehyde-3-phosphate dehydrogenase 1 (TDH1, YJL052W, P00360); Triosephosphate isomerase (TPI1, YDR050C, P00942); Probable phosphoglycerate mutase YOR283W (YOR283W, Q12040); Phosphoglycerate mutase 2 (GPM2, YDL021W, Q12008); General alpha-glucoside permease (MAL11, YGR289C, P53048); 5'-nucleotidase (NT5E, 6q14-q21, P21589); Uncharacterized isomerase YNR071C (YNR071C, P53757)

## Metabolites
Fructose 6-phosphate; Fructose 1,6-bisphosphate; Adenosine triphosphate; NAD; D-Glyceraldehyde 3-phosphate; NADH; Beta-D-Glucose; Pyruvic acid; Glyceric acid 1,3-biphosphate; Alpha-D-Glucose; Phosphoenolpyruvic acid; D-Glucose; Glucose 1-phosphate; Beta-D-Glucose 6-phosphate; Dihydroxyacetone phosphate; 3-Phosphoglyceric acid; 2,3-bisphospho-D-glyceric acid; 2-phospho-D-glyceric acid; D-fructose 1,6-bisphosphate; 3-phospho-D-glyceric acid; potassium atom; water; phosphate; ADP; Glucose 6-phosphate; alpha-D-glucose 1-phosphate; Magnesium; Potassium; Phosphoric acid